Organism: Homo sapiens

## Subunits
Retinoblastoma-associated protein (RB1, UniProt P06400). Key regulator of entry into cell division that acts as a tumor suppressor. Promotes G0-G1 transition when phosphorylated by CDK3/cyclin-C. Acts as a transcription repressor of E2F1 target genes. The underphosphorylated, active form of RB1 interacts with E2F1 and represses its transcription activity, leading to cell cycle arrest. Directly involved in heterochromatin formation by maintaining overall chromatin structure and, in particular, that of constitutive heterochromatin by stabilizing histone methylation. Recruits and targets histone methyltransferases SUV39H1, KMT5B and KMT5C, leading to epigenetic transcriptional repression. Controls histone H4 'Lys-20' trimethylation. Inhibits the intrinsic kinase activity of TAF1. Mediates transcriptional repression by SMARCA4/BRG1 by recruiting a histone deacetylase (HDAC) complex to the c-FOS promoter. In resting neurons, transcription of the c-FOS promoter is inhibited by BRG1-dependent recruitment of a phospho-RB1-HDAC1 repressor complex. Upon calcium influx, RB1 is dephosphorylated by calcineurin, which leads to release of the repressor complex (By similarity). In case of viral infections, interactions with SV40 large T antigen, HPV E7 protein or adenovirus E1A protein induce the disassembly of RB1-E2F1 complex thereby disrupting RB1's activity.
Zinc finger protein RFP (TRIM27, UniProt P14373), EC 6.3.2.-. E3 ubiquitin-protein ligase that mediates ubiquitination of PIK3C2B and inhibits its activity; mediates the formation of 'Lys-48'-linked polyubiquitin chains; the function inhibits CD4 T-cell activation. Acts as a regulator of retrograde transport: together with MAGEL2, mediates the formation of 'Lys-63'-linked polyubiquitin chains at 'Lys-220' of WASH1, leading to promote endosomal F-actin assembly (PubMed:23452853). Has a transcriptional repressor activity by cooperating with EPC1. Induces apoptosis by activating Jun N-terminal kinase and p38 kinase and also increases caspase-3-like activity independently of mitochondrial events. May function in male germ cell development. Has DNA-binding activity and preferentially bound to double-stranded DNA.

Enzyme or complex: TRIM27-RB1 complex